# yhjG

Organism: Escherichia coli K-12 MG1655
Source: RegulonDB 14.5
Location: 3676290-3678350, reverse strand
Promoter sequences: the transcription start is the capital letter

Genes in order:
1. yhjG (b3524): AsmA family protein YhjG

Transcription units:
- yhjG, from promoter yhjGp (sigma38), start -62 from yhjG, sequence tttcacgcccggcaccgatagaaacgctgaatacggcggttctggcgctataagctgcctCattttccgcctggctggact. Weak evidence, PMID 16862137, 21398637.
